Analysis of carbohydrate changes during the healing process of heterograft and homograft combinations
Sorbitol promotes the graft healing process in pears. Jianlong Liu, et al. Hortic Res. 2025 Sep;12(9). PMC12373972, F3

Analysis of carbohydrate changes during the healing process of heterograft and homograft combinations. (A) Starch and sucrose pathways. (B) Mannose and fructose pathways. Z1: Day 1 after homografting, Z5: Day 5 after homografting, Z9: Day 9 after homografting, Z25: Day 25 after homografting, Y1: Day 1 after heterografting, Y5: Day 5 after heterografting, Y9: Day 9 after heterografting, Y25: Day 25 after heterografting
